Caption: A subnetwork using the layered layout. This subnetwork was obtained by selecting three regulators (i.e., genes arcA, gadE, and nagC) and their direct regulatees.
Paper: Regulatory network operations in the Pathway Tools software. Suzanne M Paley, et al. BMC Bioinformatics. 2012;13:243-243. PMC3473263, Figure 7
Pathway figure: Subnetwork using the layered layout
